Furin action in pituitary gonadotrope cells
An Activin/Furin Regulatory Loop Modulates the Processing and Secretion  of Inhibin α- and βB-Subunit Dimers in Pituitary  Gonadotrope  Cells. Monica Antenos, et al. J Biol Chem. 2008 Nov 28;283(48):33059-33068. PMC2586270, F6

Furin action in pituitary gonadotrope cells. Activin and furin participate in a positive feedback loop. Activin stimulation of pituitary gonadotrope cells stimulates the production of both activin B and inhibin B dimers. A differential induction of activin B (bold arrows) over inhibin B (thin arrow) is observed with activin A treatment. Only activin can stimulate the endogenous expression of furin mRNA through a Smad-dependent pathway. The increased levels of furin lead to an increase in both inhibin α- and βB-subunit protein maturation and secretion.

Text mining of the figure suggests these Homo sapiens genes: SMAD2, SMAD3, FURIN
